Curated chemical-gene interactions, Comparative Toxicogenomics Database
Organism: Xenopus laevis

The compound results in decreased expression of mRNA:
- CPO, FABP2.L, SLC6A19 (PMID 24819616)

The compound results in increased expression of mRNA:
- KLF9.L, MMP11, THRB.L (PMID 24819616)

Interactions in context:
- the compound inhibits the reaction [[6-fluorotestosterone co-treated with Norgestrel] binds to and results in increased activity of AR.L protein] (PMID 33049310)
- the compound binds to and results in increased activity of ESR1.L protein (PMID 33049310)
- the compound binds to and results in increased activity of ESR2.L protein (PMID 33049310)
- the compound binds to and results in decreased activity of THRA.L protein (PMID 33049310)

Compound: perfluorooctane sulfonic acid (MeSH C076994)
